UDP-3-O-acylglucosamine N-acyltransferase (gene LPXD, UniProt A6KWL3, HMDBP13855)

Organism: Phocaeicola vulgatus ATCC 8482
EC: 2.3.1.191
Specific function: Catalyzes the N-acylation of UDP-3-O-acylglucosamine using 3-hydroxyacyl-ACP as the acyl donor. Is involved in the biosynthesis of lipid A, a phosphorylated glycolipid that anchors the lipopolysaccharide to the outer membrane of the cell.
Domains: Hexapep; (PF00132), LpxD (PF04613)

Associated metabolites:
Lipopolysaccharide

Pathways:
Lipopolysaccharide biosynthesis (map00540); LPS lipid A biosynthesis

Gene Ontology:
Biological process: lipid A biosynthetic process
Molecular function: N-acyltransferase activity

References:
PMID 17579514